A KEGG ortholog group

Functional classification
* KEGG Orthology (KO) > Brite Hierarchies > Protein families: genetic information processing > Transcription machinery
* Transcription machinery > Prokaryotic type > Bacterial type > Other transcription-related factors > RNA polymerase-associated proteins

The ortholog described above: sigma-E factor negative regulatory protein RseA
KEGG ortholog K03597
Symbol: rseA

Genes in model organisms
* Escherichia coli K-12 MG1655: rseA
* Pseudomonas aeruginosa PAO1: mucA

Cross-references
* COG: COG3073

References
* Collinet B et al. RseB binding to the periplasmic domain of RseA modulates the RseA:sigmaE interaction in the cytoplasm and the availability of sigmaE.RNA polymerase. J Biol Chem 275:33898-904 (2000) PMID:11777003
* Missiakas D et al. Modulation of the Escherichia coli sigmaE (RpoE) heat-shock transcription-factor activity by the RseA, RseB and RseC proteins. Mol Microbiol 24:355-71 (1997) PMID:9159522
